Urea
Canis lupus familiaris, Comparative Toxicogenomics Database, MeSH D014508

Urea results in increased expression of protein:
- CLDN4 (PMID 23816505)
- SOD2 (PMID 22718889)

Effects on cell and tissue processes:
- [Polychlorinated Biphenyls affects urea cycle] which results in decreased abundance of Urea, in Brain (PMID 31195005)
- [[Polychlorinated Biphenyls co-treated with Phenobarbital] affects urea cycle] which results in decreased abundance of Urea, in Brain (PMID 31195005)
